A biosynthetic gene cluster
Organism: Streptomyces avermitilis MA-4680 = NBRC 14893 (NCBI taxon 227882)
Biosynthetic class: ribosomal, RiPP
Locus: BA000030.3, positions 6877533-6882094
Annotation: completeness unknown, quality questionable.

Genes, in cluster order
SAV_5686 (BAC73398.1; 613 aa, - strand): putative ABC transporter ATP-binding protein. predicted role: transport
SAV_5687 (BAC73399.1; 144 aa, - strand): hypothetical protein. predicted role: biosynthetic; domains PF13471
SAV_5688 (BAC73400.1; 95 aa, - strand): hypothetical protein. predicted role: biosynthetic, additional; domains Stand_Alone_Lasso_RRE, PF05402
asnH2 (SAV_5689, BAC73401.1; 590 aa, - strand): putative asparagine synthetase. predicted role: biosynthetic; domains Asn_synthase

References: PMID 28244986

This cluster makes citrulassin F (MIBiG BGC0001552).

Compounds
citrulassin F